Ceacam1
Organism: Mus musculus
Protein name: Cell adhesion molecule CEACAM1

Receptors in cell-cell communication lists:
- Ceacam1 (Cell adhesion molecule CEACAM1): listed by Baccin 2020, CellChatDB v2; CEACAM signalling; cell-cell contact; membrane ligand; curators' verdict: correct; PMID 21982860, 9003371
- Egfr (Epidermal growth factor receptor): listed by LIANA mouse consensus, NicheNet v1; predicted
- Havcr2 (Hepatitis A virus cellular receptor 2 homolog): listed by ConnectomeDB2025, LIANA mouse consensus; PMID 26982724
- Adrb2 (Beta-2 adrenergic receptor): listed by NicheNet v1; predicted
- Cd1d1 (Antigen-presenting glycoprotein CD1d1): listed by CellChatDB v2; CEACAM signalling; cell-cell contact; PMID 24104458
- Cd1d2 (Antigen-presenting glycoprotein CD1d2): listed by CellChatDB v2; CEACAM signalling; cell-cell contact; PMID 24104458
- Cd209a (CD209 antigen-like protein A): listed by NicheNet v1; predicted
- Cd209b (CD209 antigen-like protein B): listed by CellChatDB v2; CEACAM signalling; cell-cell contact; PMID 16282604, 16246332
- Cd209c (CD209 antigen-like protein C): listed by CellChatDB v2; CEACAM signalling; cell-cell contact; PMID 16282604, 16246332
- Cd209d (CD209 antigen-like protein D): listed by CellChatDB v2; CEACAM signalling; cell-cell contact; PMID 16282604, 16246332
- Cd209e (CD209 antigen-like protein E): listed by CellChatDB v2; CEACAM signalling; cell-cell contact; PMID 16282604, 16246332
- Cd8a (T-cell surface glycoprotein CD8 alpha chain): listed by CellChatDB v2; CEACAM signalling; cell-cell contact; PMID 24104458
- Ceacam2 (Cell adhesion molecule CEACAM2): listed by CellChatDB v2; CEACAM signalling; cell-cell contact; PMID 21982860
- Ceacam5 (Cell adhesion molecule CEACAM5): listed by CellChatDB v2; CEACAM signalling; cell-cell contact; PMID 11590190
- Insr (Insulin receptor): listed by NicheNet v1; predicted
- Itgb3 (Integrin beta-3): listed by NicheNet v1; predicted
- Plaur (Urokinase plasminogen activator surface receptor): listed by CellTalkDB; PMID 19020551
- Psg20: listed by CellChatDB v2; CEACAM signalling; cell-cell contact; PMID 24743304
- Ptpn6 (Tyrosine-protein phosphatase non-receptor type 6): listed by NicheNet v1; predicted
- Sdc4 (Syndecan-4): listed by CellTalkDB; PMID 21397842